An enzyme

Reaction
  (4Z)-2-oxohept-4-enedioate + H2O = (4S)-4-hydroxy-2-oxoheptanedioate

Substrates
  (4Z)-2-oxohept-4-enedioate; H2O

Products
  (4S)-4-hydroxy-2-oxoheptanedioate

The enzyme described above: 2-oxo-hept-4-ene-1,7-dioate hydratase
EC 4.2.1.163
Class: Lyases > Carbon-oxygen lyases > Hydro-lyases
Systematic name: (4S)-4-hydroxy-2-oxoheptanedioate hydro-lyase [(4Z)-2-oxohept-4-enedioate-forming]
Also called: HpcG

Comment
  Requires Mg2+ [2]. Part of a 4-hydroxyphenylacetate degradation pathway in Escherichia coli C.

History
  EC 4.2.1.163 created 2016

References
  Burks et al. Stereochemical and isotopic labeling studies of 2-oxo-hept-4-ene-1,7-dioate hydratase: evidence for an enzyme-catalyzed ketonization step in the hydration reaction. J Am Chem Soc 120:7665-7675 (1998)
  Izumi A et al. Structure and mechanism of HpcG, a hydratase in the homoprotocatechuate degradation pathway of Escherichia coli. J Mol Biol 370:899-911 (2007) PMID:17559873
